F8a (MGI:MGI:95474)
GO-CAM causal activity model. Organism: Mus musculus.

Other statements:
- F8a (located in cytoplasm (part of CNS neuron (sensu Vertebrata))) [direct assay: PMID 23749422]
- F8a (located in nucleus (part of CNS neuron (sensu Vertebrata))) [direct assay: PMID 23749422]